N-Acetylglucosamine 4-sulfate
KEGG compound C03953
Also called: N-Acetyl-D-glucosamine 4-sulfate

Properties:
- Formula: C8H15NO9S
- Exact mass: 301.0468
- Mol weight: 301.271

Cross-references:
- PubChem: 6674
- NIKKAJI: J2.205.870C
